# tert-Butyl alcohol
KEGG compound C21389
Also called: tert-Butanol

Properties
- Formula: C4H10O
- Exact mass: 74.0732
- Mol weight: 74.12

Reactions
- tert-Butyl alcohol + NADPH + H+ + Oxygen <=> 2-Methylpropane-1,2-diol + NADP+ + H2O (R11447, EC 1.14.13.229)

Cross-references
- PubChem: 328082932
- PDB-CCD: TBU[PDBj]
